N-end rule pathway I (prokaryotic)

Organisms with evidence: Escherichia coli str. K-12 substr. MG1655
Source: MetaCyc

Steps:
1. an L-leucyl-[tRNALeu] + an N-terminal arginyl-[protein] => a [protein] N-terminal L-leucyl-L-arginine + a tRNALeu + H+ (EC 2.3.2.6; RXN-17846)
   enzyme: leucyl-tRNA—protein transferase [Escherichia coli], encoded by aat (b0885); located in cytosol
2. an L-leucyl-[tRNALeu] + an N-terminal L-lysyl-[protein] => a [protein] N-terminal L-leucyl-L-lysine + a tRNALeu + H+ (EC 2.3.2.6; LEUCYLTRANSFERASE-RXN)
   enzyme: leucyl-tRNA—protein transferase [Escherichia coli], encoded by aat (b0885); located in cytosol

Genes (1): aat

Identifier: PWY-7801
Pathway class: Metabolic Clusters; Protein Modification
Expected taxonomic range: Bacteria
